Pathway figure: JAK2-STAT5-SOCS pathway and domain structure of STAT5
Paper: Cell Metabolism Control Through O-GlcNAcylation of STAT5: A Full or Empty Fuel Tank Makes a Big Difference for Cancer Cell Growth and Survival. Manuel Rauth, et al. Int J Mol Sci. 2019 Mar;20(5):1028. PMC6429193, Figure 1
Text mining of the figure suggests these Homo sapiens genes: EPO, SRC, JAK2, PAK2, PAK1, OGT, MTOR, OGA, CDK8, COIL, HCK, RHO

Caption: The JAK2-STAT5-SOCS pathway and domain structure of STAT5. (a) Upon cytokine binding to respective cytokine receptor chain(s), a conformational change in the transmembrane domain triggers activation of associated Janus kinase (JAK) kinases that bind to the BOX1 and BOX2 membrane proximal motifs. Subsequently, antiparallel STAT5 dimers are efficiently recruited and JAK dimers then activate STAT5 by tyrosine phosphorylation. STAT5 then undergoes a drastic conformational change to form parallel dimers. Furthermore, serine/threonine phosphorylation of STAT family members triggers shuttling in and out of the nucleus as well as transcriptional elongation. STATs are usually inactivated by tyrosine phosphatases, which are much more highly expressed than the rate limiting JAK kinases. In contrast, inhibition of cytokine receptor and JAK kinase signaling is executed via ubiquitination by SOCS family members, downstream targets of STATs that provide negative feedback control. JAK2 glycosylation is also observed (our unpublished data). (b) The STAT5A domain structure is schematically illustrated with the O-GlcNAc modification depicted at T92 (indicated by asterisk) within an ATQL motif (highlighted in black) in the N-domain. STATs consist of six domains: N-terminal domain (blue), coiled coil domain (purple), DNA binding domain (green), linker domain (orange), SH2 domain (yellow) and transcriptional activation/stability domain (red) [,,]. Reported phosphorylation sites and respective kinases are also shown. OGT, O-GlcNAc transferase; OGA, O-GlcNAcase.
